2,3-bisphosphoglycerate-independent phosphoglycerate mutase (gene GPMI, UniProt Q181T7, HMDBP13299); also called BPG-independent PGAM, Phosphoglyceromutase, iPGM

Organism: Clostridioides difficile 630
EC: 5.4.2.12
Specific function: Catalyzes the interconversion of 2-phosphoglycerate and 3-phosphoglycerate.
Domains: Metalloenzyme (PF01676), iPGM_N (PF06415)

Pathways:
Biosynthesis of amino acids (map01230); Biosynthesis of secondary metabolites (map01110); Carbon metabolism (map01200); Glycine, serine and threonine metabolism (map00260); glycolysis; Glycolysis / Gluconeogenesis (map00010); Methane metabolism (map00680); Microbial metabolism in diverse environments (map01120)

Gene Ontology:
Biological process: glycolysis; glucose catabolic process
Cellular component: cytoplasm
Molecular function: manganese ion binding; 2,3-bisphosphoglycerate-independent phosphoglycerate mutase activity

References:
PMID 16804543